L-tryptophan = D-tryptophan
Rhea reaction RHEA:60516

Left side:
- L-tryptophan [L-tryptophan zwitterion]: CHEBI:57912; formula C11H12N2O2, charge 0; SMILES [NH3+][C@@H](Cc1c[nH]c2ccccc12)C(=O)[O-]
Right side:
- D-tryptophan [D-tryptophan zwitterion]: CHEBI:57719; formula C11H12N2O2, charge 0; SMILES [NH3+][C@H](Cc1c[nH]c2ccccc12)C(=O)[O-]
Reaction SMILES (left to right): [NH3+][C@@H](CC1=CNC2=C1C=CC=C2)C(=O)[O-]>>[NH3+][C@H](CC1=CNC2=C1C=CC=C2)C(=O)[O-]
Status: approved, chemically balanced.
Gene Ontology function: GO:0047661 amino-acid racemase activity
Specific form of: an L-alpha-amino acid = a D-alpha-amino acid (RHEA:18317)

Enzymes curated in Swiss-Prot (1 proteins, 1 organisms):
- Pyrococcus horikoshii (strain ATCC 700860 / DSM 12428 / JCM 9974 / NBRC 100139 / OT-3): PH0138, Broad substrate specificity amino-acid racemase (O57878; experimental; PMID:28343923)

Literature: PMID:25963389, PMID:28343923
